RGS10 (Homo sapiens): relations recorded in PhosphoSitePlus

RGS10 has its phosphorylation controlled by PRKACA [PMID 11443111, 20686112, 22564151, 32645325, 34315806].